Pathway: selenocysteinyl-tRNA(Sec) biosynthesis
Organism: Petrotoga mobilis (strain DSM 10674 / SJ95)

Class: Aminoacyl-tRNA biosynthesis

Sub-pathway: L-seryl-tRNA(Sec) from L-serine and tRNA(Sec)
Step 1 of 1: Serine--tRNA ligase, gene serS (Pmob_0102), UniProt A9BEX3, EC 6.1.1.11
  tRNA(Ser) + L-serine + ATP = L-seryl-tRNA(Ser) + AMP + diphosphate + H(+) [RHEA:12292]
  tRNA(Sec) + L-serine + ATP = L-seryl-tRNA(Sec) + AMP + diphosphate + H(+) [RHEA:42580]
  Location: Cytoplasm
  Evidence for the pathway: by sequence model
